Organism: Synechococcus elongatus (strain ATCC 33912 / PCC 7942 / FACHB-805) (Anacystis nidulans R2)

Member: Bifunctional protein GlmU, gene glmU (Synpcc7942_0288), UniProt Q31RJ9, EC 2.7.7.23, 2.3.1.157
  alpha-D-glucosamine 1-phosphate + acetyl-CoA = N-acetyl-alpha-D-glucosamine 1-phosphate + CoA + H(+) [RHEA:13725]
  N-acetyl-alpha-D-glucosamine 1-phosphate + UTP + H(+) = UDP-N-acetyl-alpha-D-glucosamine + diphosphate [RHEA:13509]
  Cofactors: Mg(2+)
  Location: Cytoplasm
  Function: Catalyzes the last two sequential reactions in the de novo biosynthetic pathway for UDP-N-acetylglucosamine (UDP-GlcNAc). The C-terminal domain catalyzes the transfer of acetyl group from acetyl coenzyme A to glucosamine-1-phosphate (GlcN-1-P) to produce N-acetylglucosamine-1-phosphate (GlcNAc-1-P), which is converted into UDP-GlcNAc by the transfer of uridine 5-monophosphate (from uridine 5-triphosphate), a reaction catalyzed by the N-terminal domain.
  Evidence for the pathway: by sequence model
Member: UDP-3-O-acylglucosamine N-acyltransferase, gene lpxD (Synpcc7942_1449), UniProt Q31N90, EC 2.3.1.191
  a UDP-3-O-[(3R)-3-hydroxyacyl]-alpha-D-glucosamine + a (3R)-hydroxyacyl-[ACP] = a UDP-2-N,3-O-bis[(3R)-3-hydroxyacyl]-alpha-D-glucosamine + holo-[ACP] + H(+) [RHEA:53836]
  Function: Catalyzes the N-acylation of UDP-3-O-acylglucosamine using 3-hydroxyacyl-ACP as the acyl donor. Is involved in the biosynthesis of lipid A, a phosphorylated glycolipid that anchors the lipopolysaccharide to the outer membrane of the cell.
  Evidence for the pathway: by sequence model

Pathway: LPS lipid A biosynthesis (bacterial outer membrane biogenesis) in Synechococcus elongatus (strain ATCC 33912 / PCC 7942 / FACHB-805) (Anacystis nidulans R2).
